Text mining of the figure suggests these Homo sapiens genes: EGFR, VILL, PTEN, NF1, MTOR, SRC

Caption: EGFR-driven oncogenic signalling pathways regulating glioblastoma growth, survival, invasion, and angiogenesis. Schematic representation of EGFR and mutant EGFRvIII signalling in GB activation of EGFR, which triggers downstream RAS–RAF–MEK–ERK signalling, promoting tumour cell invasion, while parallel activation of the PI3K–AKT–mTOR axis drives transcriptional programmes that support tumour growth and survival. Loss or inactivation of the tumour suppressors NF1 and PTEN further amplifies these pathways by relieving inhibitory constraints on RAS and PI3K signalling, respectively. EGFRvIII signalling additionally engages Src family kinases and oncogenic transcriptional regulators, including c-Myc and NF-κB, thereby enhancing pro-angiogenic signalling and tumour vascularization. Collectively, these interconnected pathways illustrate how aberrant EGFR signalling coordinates invasive behaviour, metabolic adaptation, survival, and angiogenesis in GB. Blocked lines indicate inhibitory interactions, while solid arrows denote pathway activation or signal propagation
Paper: Advancements in Drug Delivery Systems in Glioblastoma Therapy. Purusottam Mishra, et al. Int J Mol Sci. 2026 Mar;27(5). PMC12984894, F1
Pathway figure: EGFR-driven oncogenic signalling pathways regulating glioblastoma growth, survival, invasion, and angiogenesis
